CTP biosynthesis via de novo pathway in Photobacterium profundum (strain SS9)

Class: Pyrimidine metabolism

Sub-pathway: UDP from UMP (UMPK route)
Step 1 of 1: Uridylate kinase, gene pyrH (PBPRA2966), UniProt Q6LN26, EC 2.7.4.22
  UMP + ATP = UDP + ADP [RHEA:24400]
  Regulation: Allosterically activated by GTP. Inhibited by UTP.
  Location: Cytoplasm
  Evidence for the pathway: by sequence model

Sub-pathway: CTP from UDP
Step 2 of 2: CTP synthase, gene pyrG (PBPRA3080), UniProt Q6LMT0, EC 6.3.4.2
  UTP + L-glutamine + ATP + H2O = CTP + L-glutamate + ADP + phosphate + 2 H(+) [RHEA:26426]
  L-glutamine + H2O = L-glutamate + NH4(+) [RHEA:15889]
  UTP + NH4(+) + ATP = CTP + ADP + phosphate + 2 H(+) [RHEA:16597]
  Regulation: Allosterically activated by GTP, when glutamine is the substrate; GTP has no effect on the reaction when ammonia is the substrate. The allosteric effector GTP functions by stabilizing the protein conformation that binds the tetrahedral intermediate(s) formed during glutamine hydrolysis. Inhibited by the product CTP, via allosteric rather than competitive inhibition.
  Function: Catalyzes the ATP-dependent amination of UTP to CTP with either L-glutamine or ammonia as the source of nitrogen. Regulates intracellular CTP levels through interactions with the four ribonucleotide triphosphates.
  Evidence for the pathway: by sequence model
